EC 1.14.99.34: monoprenyl isoflavone epoxidase

Reaction catalysed:
- 7-O-methylluteone + NADPH + H(+) + O2 = dihydrofurano derivatives + NADP(+) + H2O
Other names: monoprenyl isoflavone monooxygenase
Comments:
- The enzyme has a high specificity for monoprenyl isoflavone.
- The product of the prenyl epoxidation reaction contains an oxygen atom derived from O2, but not from H2O.
- It is slowly and nonenzymically converted into the corresponding dihydrofurano derivative.
Class: Oxidoreductases (EC 1.-.-.-) > Acting on paired donors, with incorporation or reduction of molecular oxygen. The oxygen incorporated need not be derived from O2 (EC 1.14.-.-) > Miscellaneous (EC 1.14.99.-)
